# SAH_riboswitch - Ralstonia

Organism: Ralstonia
Source: RegPrecise 3
Regulator type: RNA regulatory element
Genomes: Cupriavidus taiwanensis (3 genes); Ralstonia eutropha JMP134 (3 genes); Ralstonia metallidurans CH34 (3 genes); Ralstonia solanacearum GMI1000 (3 genes); Ralstonia eutropha H16 (3 genes); Ralstonia pickettii 12J (3 genes)

Regulated gene orthologs, most conserved first:
- ahcY (Adenosylhomocysteinase (EC 3.3.1.1)): 6 of 6 genomes (RALTA_A0188, Reut_A0213, Rmet_0170, RSc0093, H16_A0244, Rpic_3656)
- PF04020 (Predicted membrane protein): 6 of 6 genomes (RALTA_A0189, Reut_A0214, Rmet_0171, RS02279, H16_A0245, Rpic_3657)
- metF (5,10-methylenetetrahydrofolate reductase (EC 1.5.1.20)): 6 of 6 genomes (RALTA_A0190, Reut_A0215, Rmet_0172, RSc0091, H16_A0246, Rpic_3658)

Biological process: Methionine metabolism
Effector: S-adenosylhomocysteine
Regulator family: RF01057
